Organism: Homo sapiens
EC: 2.7.11.17
Location: Nucleus; Cytoplasm
General function: Involved in protein kinase activity
Specific function: Calcium/calmodulin-dependent protein kinase belonging to a proposed calcium-triggered signaling cascade. In vitro phosphorylates CREB1 and SYN1/synapsin I. Phosphorylates and activates CAMK1
Domains: Pkinase (PF00069)

Associated metabolites
Calcium

Gene Ontology
Function: catalytic activity; protein kinase activity; protein serine/threonine kinase activity; binding; transferase activity; transferase activity, transferring phosphorus-containing groups; atp binding; adenyl ribonucleotide binding; adenyl nucleotide binding; kinase activity; nucleoside binding; purine nucleoside binding
Process: protein amino acid phosphorylation; metabolic process; phosphate metabolic process; cellular metabolic process; phosphorylation; phosphorus metabolic process

References
PMID 14702039, PMID 15489334, PMID 15772651, PMID 17344846

Protein: Calcium/calmodulin-dependent protein kinase type 1B (gene PNCK, UniProt Q6P2M8, HMDBP07749); also called CaM kinase I beta, CaM kinase IB, CaM-KI beta, CaMKI-beta, Pregnancy up-regulated non-ubiquitously-expressed CaM kinase